One subsystem of Curated model of A. baumannii AB0057 (BioModels MODEL2406250011), a genome-scale metabolic model of Acinetobacter baumannii AB0057: 1 reaction and 1 gene.

- H2O + Phosphonoacetaldehyde -> acetaldehyde + phosphate in the cytoplasm. Phosphonoacetaldehyde hydrolase (EC 3.11.1.1), encoded by g.1744.peg.17.

Subsystem: Aminophosphonate metabolism